# GFRA3+RET
Organism: Homo sapiens

Ligands in cell-cell communication lists:
- ARTN (Artemin): listed by CellChatDB (via LIANA), CellChatDB v2, CellPhoneDB (via LIANA), LIANA consensus, OmniPath ligrecextra; GDNF signalling; secreted signaling; PMID 11544107, 9883723, 16765900